# BCL2/adenovirus E1B 19 kDa protein-interacting protein 3 (gene BNIP3, UniProt Q12983, HMDBP02495, locus 10q26.3)

Organism: Homo sapiens
Location: Mitochondrion membrane; Single-pass membrane protein (Potential)
General function: Involved in positive regulation of apoptosis
Specific function: Apoptosis-inducing protein that, which can overcome BCL2 suppression. May play a role in repartitioning calcium between the two major intracellular calcium stores in association with BCL2
Domains: BNIP3 (PF06553)

## Associated metabolites
Calcium

## Gene Ontology
Component: membrane part; intrinsic to membrane; integral to membrane; envelope; organelle envelope; mitochondrial envelope; cell part
Process: regulation of cellular process; positive regulation of apoptosis; regulation of apoptosis; regulation of programmed cell death; regulation of cell death; biological regulation; regulation of biological process

## References
PMID 15489334, PMID 15164054, PMID 19007248, PMID 7954800, PMID 9396766, PMID 10381623